Complex: Microprocessor complex
Organism: Homo sapiens
Source: CORUM
Cell line: HEK293 cells
Purification: anti tag coimmunoprecipitation; molecular sieving
Reference: PMID 15531877
This complex is responsible for pre-miRNA processing.
Synonyms: small Drosha complex (DGCR8-DROSHA)
Functions: RNA binding; nucleus; RNA processing
Disease: DGCR8 is deleted in DiGeorge syndrome.

Subunits (2):
- DROSHA (drosha ribonuclease III): Ribonuclease 3
- DGCR8 (DGCR8 microprocessor complex subunit): Microprocessor complex subunit DGCR8
